Pathway figure: Qualitative network showing mutual antagonism between AKT and p53
Paper: Oscillations of the p53-Akt Network: Implications on Cell Survival and Death. Keng Boon Wee, et al. PLoS One. 2009;4(2):e4407. PMC2634840, Figure 1

Caption: (A) Qualitative network showing mutual antagonism between AKT and p53. An arrow means a pathway that leads to activation or upregulation; a hammerhead represents inhibition or downregulation. AKT is antagonized by p53 via edges 1–3, and p53 is antagonized by AKT via edges 4–5. A p53-MDM2 negative feedback loop is shown by edges 5 and 6. (B) The oscillatory p53-AKT model (the Model). The rate expressions vi's are given in . Note: mdm2 and pten denote mRNAs of MDM2 and PTEN gene, respectively. Mechanisms of the p53-AKT mutual antagonism: the network is activated by two cellular events namely growth factor stimulation and cellular stress. The former leads to phosphorylation of PIP2 (phosphatidyl inositol-4,5-bisphosphate) to PIP3 (Phosphatidyl inositol 3,4,5. triphosphate) and thereby PIP3-mediated activation of AKT . Active AKT (AKTa) phosphorylates MDM2 leading to MDM2a translocation to the nucleus where it inhibits p53, and thereby promotes cell survival –. Under cellular stress however, transcriptionally active p53 induces PTEN – among other target genes . PTEN antagonizes AKT-mediated cell survival by deactivating PIP3 through efficient dephosphorylation . p53-dependent transcription of PTEN upon irradiation-induced DNA damage has been reported in MCF-7 (human breast cancer epithelial), A172 (human glioblastoma), MEF (mouse embryonic fibroblasts) and tissues of mouse small intestine, colon, kidney and liver – where p53 oscillations are also observed , –, .
